mifobate
organism not stated, Comparative Toxicogenomics Database, MeSH C051602

Mifobate results in decreased activity of protein:
- PPARG (PMID 22108913)
